Class: G protein-coupled receptor

Ligands:
- Approved drug: cromoglicic acid (agonist; pEC50 2.3; human; PMID 20022913)
- grandinin (agonist; pEC50 5.6; human; PMID 30056706)
- malvidin-3-glucoside (agonist; pEC50 4.9; human; PMID 23311874)

Target: TAS2R7
Family: Taste 2 receptors
Genes: human TAS2R7